# NANOG (Nanog homeobox)

Organism: Homo sapiens
Source: CollecTRI2
Regulator class: DNA-binding transcription factor
Content: signed links from curated resources and from text mining of abstracts (ExTRI2); counts in brackets are statements of an increase or a decrease

Activated targets (115):
- ABCB1 (ATP binding cassette subfamily B member 1): ExTRI2 (7 up, 3 down); PMID 37315760, 24647772, 18441325, 37078062, 19633292, 26801672, 36209968
- ABCG2 (ATP binding cassette subfamily G member 2 (JR blood group)): ExTRI2; PMID 37078062
- ACAN (aggrecan): ExTRI2; PMID 19834952
- ACTA2 (actin alpha 2, smooth muscle): ExTRI2; PMID 28125933
- AKT1 (AKT serine/threonine kinase 1): ExTRI2 (5 up, 0 down); PMID 31217063, 31885790, 31992715
- ALDH1A1 (aldehyde dehydrogenase 1 family member A1): ExTRI2; PMID 21499299
- ALPP (alkaline phosphatase, placental): ExTRI2; PMID 25322154
- ATF3 (activating transcription factor 3): ExTRI2, NTNU Curated; PMID 22378194
- AURKA (aurora kinase A): ExTRI2 (4 up, 0 down); PMID 24979572, 26174965
- BCL2L1 (BCL2 like 1): ExTRI2; PMID 34520294
- BCL6 (BCL6 transcription repressor): ExTRI2, NTNU Curated; PMID 22378194
- BNIP3L (BCL2 interacting protein 3 like): ExTRI2; PMID 28093523
- CAPN6 (calpain 6): ExTRI2; PMID 30185659
- CCL5 (C-C motif chemokine ligand 5): ExTRI2; PMID 34520294
- CCND1 (cyclin D1): ExTRI2, TRRUST, NTNU Curated (4 up, 1 down); PMID 22381696, 22378194, 24462277, 34520294, 29845283, 22585661
- CD44 (CD44 molecule (IN blood group)): ExTRI2 (2 up, 0 down); PMID 34758295, 35398618
- CD59 (CD59 molecule (CD59 blood group)): ExTRI2 (2 up, 0 down); PMID 35606403
- CDH2 (cadherin 2): ExTRI2 (2 up, 0 down); PMID 27884977, 26676719
- CDK1 (cyclin dependent kinase 1): ExTRI2, NTNU Curated; PMID 22378194
- COL3A1 (collagen type III alpha 1 chain): ExTRI2; PMID 34560710
- CUL3 (cullin 3): ExTRI2, NTNU Curated; PMID 22378194
- CXCR4 (C-X-C motif chemokine receptor 4): ExTRI2, GEREDB (3 up, 0 down); PMID 20578184, 34638956, 21499299
- DEAF1 (DEAF1 transcription factor): ExTRI2; PMID 20226168
- DIDO1 (death inducer-obliterator 1): ExTRI2; PMID 24347171
- EGFR (epidermal growth factor receptor): ExTRI2; PMID 37165076
- EGLN3 (egl-9 family hypoxia inducible factor 3): ExTRI2; PMID 37744383
- ERAS (ES cell expressed Ras): ExTRI2; PMID 19366700
- ESRRB (estrogen related receptor beta): ExTRI2, GEREDB, NTNU Curated (4 up, 1 down); PMID 18662995, 23395962, 29320730, 23040477, 34971561, 34607919, 30275266, 29212799
- ETV5 (ETS variant transcription factor 5): ExTRI2 (3 up, 0 down); PMID 31320324
- EZH2 (enhancer of zeste 2 polycomb repressive complex 2 subunit): ExTRI2; PMID 25501223
- FGF4 (fibroblast growth factor 4): ExTRI2, TRRUST, NTNU Curated (5 up, 0 down); PMID 22378194, 31320324, 30712329, 21321941, 28968696
- FGFBP1 (fibroblast growth factor binding protein 1): ExTRI2; PMID 36066347
- FGFR2 (fibroblast growth factor receptor 2): ExTRI2; PMID 36066347
- FOS (Fos proto-oncogene, AP-1 transcription factor subunit): ExTRI2 (2 up, 0 down); PMID 37295945, 37034602
- FOXD3 (forkhead box D3): ExTRI2 (5 up, 0 down); PMID 27579714, 25245189, 26936116, 22686476
- FOXH1 (forkhead box H1): ExTRI2 (3 up, 0 down); PMID 31712708, 22339500
- FOXM1 (forkhead box M1): ExTRI2; PMID 29476172
- GCM1 (GCM transcription factor 1): ExTRI2; PMID 33664222
- GDF3 (growth differentiation factor 3): ExTRI2, TRRUST, NTNU Curated (6 up, 0 down); PMID 22963770
- GLI1 (GLI family zinc finger 1): ExTRI2; PMID 20581802, 20581804, 30712329
- GSK3B (glycogen synthase kinase 3 beta): ExTRI2; PMID 25973172
- HCN4 (hyperpolarization activated cyclic nucleotide gated potassium channel 4): ExTRI2; PMID 23298400
- HDAC1 (histone deacetylase 1): ExTRI2 (4 up, 0 down); PMID 28716899, 30670829, 30060952
- HIF1A (hypoxia inducible factor 1 subunit alpha): ExTRI2; PMID 34592152
- IGF1R (insulin like growth factor 1 receptor): ExTRI2 (2 up, 0 down); PMID 22473773, 30013477
- IGF2 (insulin like growth factor 2): ExTRI2; PMID 22473773
- IGF2BP3 (insulin like growth factor 2 mRNA binding protein 3): ExTRI2 (3 up, 0 down); PMID 26201318, 25427905, 23921128, 22320911
- IGFBP5 (insulin like growth factor binding protein 5): ExTRI2; PMID 21499299
- ITGB1 (integrin subunit beta 1): ExTRI2; PMID 28549681
- JARID2 (jumonji and AT-rich interaction domain containing 2): ExTRI2; PMID 31555818
- JDP2 (Jun dimerization protein 2): ExTRI2, NTNU Curated; PMID 22378194
- JUN (Jun proto-oncogene, AP-1 transcription factor subunit): ExTRI2 (5 up, 0 down); PMID 25213759
- KCNJ2 (potassium inwardly rectifying channel subfamily J member 2): ExTRI2; PMID 23298400
- KDR (kinase insert domain receptor): ExTRI2, TRRUST, TFactS, NTNU Curated, DoRothEA_A (7 up, 0 down); PMID 21119109, 24496925
- KLF2 (KLF transcription factor 2): ExTRI2, TRRUST, NTNU Curated (2 up, 0 down); PMID 22378194
- KLF4 (KLF transcription factor 4): ExTRI2 (8 up, 0 down); PMID 25542179, 24462001, 19544440, 25173648, 36209968, 23298400, 26676719, 22686476 and 1 more
- L1TD1 (LINE1 type transposase domain containing 1): ExTRI2, TRRUST, TFactS, DoRothEA_A (4 up, 0 down); PMID 22162396, 21559406
- LIN28A (lin-28 RNA binding posttranscriptional regulator A): ExTRI2; PMID 20300647, 25240402
- MAP1LC3B (microtubule associated protein 1 light chain 3 beta): ExTRI2 (2 up, 0 down); PMID 32762616
- MATN1 (matrilin 1): ExTRI2; PMID 19834952
- MCAM (melanoma cell adhesion molecule): ExTRI2 (2 up, 0 down); PMID 25322154
- MIR302A (microRNA 302a): ExTRI2, GEREDB (2 up, 0 down); PMID 19176999, 18725401, 22847005
- MMP2 (matrix metallopeptidase 2): ExTRI2 (3 up, 0 down); PMID 28625769, 37315760, 27478472
- MMP9 (matrix metallopeptidase 9): ExTRI2 (2 up, 0 down); PMID 27478472, 30904337
- MSI1 (musashi RNA binding protein 1): ExTRI2; PMID 34758295
- MTF2 (metal response element binding transcription factor 2): ExTRI2, TRRUST, NTNU Curated (2 up, 0 down); PMID 22378194
- MYC (MYC proto-oncogene, bHLH transcription factor): ExTRI2 (6 up, 0 down); PMID 25542179, 32710593, 23287475, 30712329, 22381696, 28968696, 36209968, 32986398 and 2 more
- MYL2 (myosin light chain 2): ExTRI2; PMID 23298400
- MYL7 (myosin light chain 7): ExTRI2; PMID 23298400
- NODAL (nodal growth differentiation factor): ExTRI2, TRRUST (2 up, 0 down); PMID 23474366, 20300647
- NOS3 (nitric oxide synthase 3): ExTRI2; PMID 32640900
- NOTCH1 (notch receptor 1): ExTRI2; PMID 24496925
- NR0B1 (nuclear receptor subfamily 0 group B member 1): ExTRI2, TFactS; PMID 20937355
- OIP5 (Opa interacting protein 5): ExTRI2; PMID 29728583
- PAK4 (p21 (RAC1) activated kinase 4): ExTRI2; PMID 35896382
- PARP1 (poly(ADP-ribose) polymerase 1): ExTRI2; PMID 31885790
- PBX1 (PBX homeobox 1): ExTRI2 (3 up, 0 down); PMID 31885790
- PDK1 (pyruvate dehydrogenase kinase 1): ExTRI2; PMID 37372456
- POU5F1 (POU class 5 homeobox 1): ExTRI2, TRRUST, NTNU Curated, DoRothEA_A (22 up, 3 down); PMID 22378194, 16790525, 23395962, 23272250, 16846370, 32710593, 20734354, 25802002 and 23 more
- PRDM1 (PR/SET domain 1): ExTRI2; PMID 26751055
- PRDM14 (PR/SET domain 14): ExTRI2; PMID 26751055
- PRKCE (protein kinase C epsilon): ExTRI2 (2 up, 0 down); PMID 27222177
- PRMT7 (protein arginine methyltransferase 7): ExTRI2; PMID 27625395
- PRMT8 (protein arginine methyltransferase 8): ExTRI2; PMID 27012206
- PROM1 (prominin 1): ExTRI2 (3 up, 0 down); PMID 32820157, 21499299, 26676719
- PRRX1 (paired related homeobox 1): ExTRI2; PMID 25988972
- PTGDR (prostaglandin D2 receptor): ExTRI2; PMID 29728583
- PTK2 (protein tyrosine kinase 2): ExTRI2, NTNU Curated (9 up, 0 down); PMID 22493428, 22934707, 36209968
- REST (RE1 silencing transcription factor): ExTRI2; PMID 22339500
- SALL4 (spalt like transcription factor 4): ExTRI2; PMID 26267829, 16840789, 21761559
- SEMA6A (semaphorin 6A): ExTRI2, TRRUST; PMID 17671748
- SHH (sonic hedgehog signaling molecule): ExTRI2; PMID 33049683
- SLC2A1 (solute carrier family 2 member 1): ExTRI2; PMID 31152430
- SNAI1 (snail family transcriptional repressor 1): ExTRI2 (4 up, 1 down); PMID 23474366, 20026903, 26801672, 26676719, 25240402, 27196761, 25879771
- SNAI2 (snail family transcriptional repressor 2): ExTRI2 (3 up, 0 down); PMID 20026903, 32710593, 21159654, 26840943, 27196761
- SOD1 (superoxide dismutase 1): ExTRI2; PMID 29933066
- SOD2 (superoxide dismutase 2): ExTRI2 (3 up, 0 down); PMID 26642061
- SOX1 (SRY-box transcription factor 1): ExTRI2, TRRUST, NTNU Curated (2 up, 0 down); PMID 22378194
- SOX2 (SRY-box transcription factor 2): ExTRI2 (15 up, 2 down); PMID 25542179, 36646707, 35398618, 16846370, 25802002, 31273189, 23298400, 31555818 and 15 more
- SOX9 (SRY-box transcription factor 9): ExTRI2; PMID 19834952
- TCL1A (TCL1 family AKT coactivator A): ExTRI2 (2 up, 0 down); PMID 31992715, 23093782
- TERT (telomerase reverse transcriptase): ExTRI2 (4 up, 0 down); PMID 34592152, 37768037, 32640900
- TNNT2 (troponin T2, cardiac type): ExTRI2; PMID 23298400
- TRPV1 (transient receptor potential cation channel subfamily V member 1): ExTRI2; PMID 37165076
- TRRAP (transformation/transcription domain associated protein): ExTRI2; PMID 37047234
- TWIST1 (twist family bHLH transcription factor 1): ExTRI2 (4 up, 0 down); PMID 25988972, 26582088, 26676719
- VEGFA (vascular endothelial growth factor A): ExTRI2; PMID 34520294
- VIM (vimentin): ExTRI2 (2 up, 1 down); PMID 25245189, 26801672, 26676719
- YAP1 (Yes1 associated transcriptional regulator): ExTRI2 (2 up, 0 down); PMID 26201318, 23921128, 25427905, 22320911
- YES1 (YES proto-oncogene 1, Src family tyrosine kinase): TRRUST, NTNU Curated; PMID 22378194
- ZEB1 (zinc finger E-box binding homeobox 1): ExTRI2; PMID 25988972
- ZEB2 (zinc finger E-box binding homeobox 2): ExTRI2; PMID 25988972, 20074535
- ZFP42 (ZFP42 zinc finger protein): ExTRI2, GEREDB, NTNU Curated (10 up, 0 down); PMID 16714766, 20232320, 16908534, 22378194, 30838422, 22339500
- ZFP57 (ZFP57 zinc finger protein): ExTRI2 (2 up, 0 down); PMID 25445595
- ZNF57 (zinc finger protein 57): ExTRI2 (3 up, 0 down); PMID 25445595

Repressed targets (77):
- ACTA1 (actin alpha 1, skeletal muscle): ExTRI2; PMID 35022275
- AFP (alpha fetoprotein): ExTRI2, TRRUST, SIGNOR (0 up, 6 down); PMID 15983365, 16923129
- AHR (aryl hydrocarbon receptor): ExTRI2, NTNU Curated (0 up, 2 down); PMID 24316986
- BAX (BCL2 associated X, apoptosis regulator): ExTRI2 (0 up, 2 down); PMID 33460610, 35398618, 37315760
- BCL2 (BCL2 apoptosis regulator): ExTRI2 (1 up, 3 down); PMID 33460610, 25208882, 35398618, 37315760
- BGLAP (bone gamma-carboxyglutamate protein): ExTRI2 (1 up, 2 down); PMID 22585661, 23661017, 22142851
- BMI1 (BMI1 proto-oncogene, polycomb ring finger): ExTRI2, NTNU Curated (2 up, 1 down); PMID 23708658, 22713603
- CASP3 (caspase 3): ExTRI2 (0 up, 2 down); PMID 35398618, 37315760
- CAV1 (caveolin 1): ExTRI2 (0 up, 2 down); PMID 22945654
- CD47 (CD47 molecule): ExTRI2 (1 up, 2 down); PMID 21685938, 19633292
- CDC25A (cell division cycle 25A): ExTRI2, HTRI, TRRUST, NTNU Curated, DoRothEA_A (0 up, 2 down); PMID 19139263, 17761754
- CDH1 (cadherin 1): ExTRI2 (1 up, 8 down); PMID 22945654, 32710593, 26801672, 21089074, 27884977, 28781078, 25245189, 32960465 and 1 more
- CDK4 (cyclin dependent kinase 4): ExTRI2; PMID 22585661
- CDK6 (cyclin dependent kinase 6): ExTRI2, HTRI, TRRUST, NTNU Curated, DoRothEA_A (2 up, 2 down); PMID 19139263, 17761754, 22378194, 30712329, 28968696
- CDKN1A (cyclin dependent kinase inhibitor 1A): ExTRI2 (0 up, 5 down); PMID 22795133, 31130693, 31885790, 30260250
- CDKN1B (cyclin dependent kinase inhibitor 1B): ExTRI2 (0 up, 3 down); PMID 26795560, 28716899, 31130693
- CDKN2A (cyclin dependent kinase inhibitor 2A): ExTRI2 (0 up, 3 down); PMID 22795133, 31885790
- CDKN2D (cyclin dependent kinase inhibitor 2D): ExTRI2; PMID 28716899
- CDX2 (caudal type homeobox 2): ExTRI2, TRRUST, SIGNOR, DoRothEA_A (0 up, 9 down); PMID 15983365, 25173648, 16923129, 19564890, 30092372
- CGA (glycoprotein hormones, alpha polypeptide): TRRUST, SIGNOR (0 up, 4 down); PMID 15983365
- CGB3 (chorionic gonadotropin subunit beta 3): TRRUST; PMID 15983365
- CGB5 (chorionic gonadotropin subunit beta 5): ExTRI2; PMID 15983365
- COL1A1 (collagen type I alpha 1 chain): ExTRI2; PMID 35022275
- CTNNB1 (catenin beta 1): ExTRI2 (2 up, 4 down); PMID 17950287, 26801672, 25199832, 25973172, 22686476
- DCTN6 (dynactin subunit 6): ExTRI2; PMID 31130693
- DKK1 (dickkopf Wnt signaling pathway inhibitor 1): ExTRI2, TRRUST, NTNU Curated (0 up, 2 down); PMID 19148141, 21235326, 25199832
- DNMT1 (DNA methyltransferase 1): ExTRI2, SIGNOR (3 up, 1 down); PMID 22795133, 31130693, 24223636
- E2F1 (E2F transcription factor 1): ExTRI2, NTNU Curated; PMID 22378194
- EIF2AK3 (eukaryotic translation initiation factor 2 alpha kinase 3): ExTRI2; PMID 36066347
- FOXA2 (forkhead box A2): SIGNOR (0 up, 3 down); PMID 22795133
- FOXB1 (forkhead box B1): ExTRI2 (0 up, 2 down); PMID 22945654
- FOXJ1 (forkhead box J1): ExTRI2 (0 up, 2 down); PMID 22945654
- FOXO1 (forkhead box O1): ExTRI2 (0 up, 2 down); PMID 22945654
- FOXO3 (forkhead box O3): ExTRI2 (0 up, 2 down); PMID 22945654
- GATA2 (GATA binding protein 2): ExTRI2, TRRUST, SIGNOR (0 up, 5 down); PMID 15983365
- GATA4 (GATA binding protein 4): ExTRI2, TRRUST, SIGNOR, GEREDB, DoRothEA_A (2 up, 15 down); PMID 15983365, 22795133, 16391521, 29445146, 16923129, 22172669, 30092372, 23298400
- GATA6 (GATA binding protein 6): ExTRI2, TRRUST, SIGNOR, NTNU Curated (0 up, 14 down); PMID 15983365, 22795133, 17615266, 16908534, 22172669, 16923129, 32413083
- GLB1 (galactosidase beta 1): ExTRI2; PMID 26795560
- GSR (glutathione-disulfide reductase): ExTRI2; PMID 31262352
- HOXA1 (homeobox A1): ExTRI2 (0 up, 2 down); PMID 28584089, 33230449
- ICAM1 (intercellular adhesion molecule 1): ExTRI2 (1 up, 4 down); PMID 31619256, 23376424, 26667486
- ID1 (inhibitor of DNA binding 1): ExTRI2 (1 up, 1 down); PMID 19906868, 22585661
- IL1B (interleukin 1 beta): ExTRI2 (0 up, 2 down); PMID 22200792, 23924954
- IL6 (interleukin 6): ExTRI2; PMID 22200792
- IRS1 (insulin receptor substrate 1): ExTRI2; PMID 26890744
- LAMB1 (laminin subunit beta 1): TRRUST, SIGNOR, DoRothEA_A (0 up, 5 down); PMID 15983365
- LXN (latexin): TRRUST; PMID 23364479
- LYN (LYN proto-oncogene, Src family tyrosine kinase): ExTRI2, NTNU Curated; PMID 22378194
- MAT2A (methionine adenosyltransferase 2A): ExTRI2; PMID 36797255
- MIR200B (microRNA 200b): ExTRI2 (0 up, 3 down); PMID 28163188
- MIR200C (microRNA 200c): ExTRI2 (0 up, 3 down); PMID 28163188
- NANOG (Nanog homeobox): SIGNOR, NTNU Curated (2 up, 1 down); PMID 16840789, 21915945
- NANOGP8 (Nanog homeobox retrogene P8): ExTRI2; PMID 23173096, 26031752, 32168958
- NKX2-5 (NK2 homeobox 5): ExTRI2 (0 up, 2 down); PMID 29445146
- OTX2 (orthodenticle homeobox 2): ExTRI2 (0 up, 3 down); PMID 27924227, 34971561
- PAX6 (paired box 6): ExTRI2, SIGNOR (0 up, 4 down); PMID 22795133, 31051141
- PDCD4 (programmed cell death 4): ExTRI2 (0 up, 4 down); PMID 21685938, 19633292
- POU3F1 (POU class 3 homeobox 1): ExTRI2; PMID 31791948
- PRKCZ (protein kinase C zeta): ExTRI2 (1 up, 1 down); PMID 26174965
- RAD51 (RAD51 recombinase): ExTRI2 (0 up, 2 down); PMID 35220392
- REXO1 (RNA exonuclease 1 homolog): ExTRI2 (1 up, 1 down); PMID 18441325, 30092372
- RND3 (Rho family GTPase 3): ExTRI2; PMID 23329853
- SMARCC1 (SWI/SNF related BAF chromatin remodeling complex subunit C1): ExTRI2, NTNU Curated; PMID 22378194
- SOX17 (SRY-box transcription factor 17): ExTRI2, SIGNOR (1 up, 4 down); PMID 22795133, 36333732, 21987446, 22172669
- SPP1 (secreted phosphoprotein 1): ExTRI2 (2 up, 1 down); PMID 28625769, 23661017
- SUZ12 (SUZ12 polycomb repressive complex 2 subunit): ExTRI2; PMID 19906868
- TGFB1 (transforming growth factor beta 1): ExTRI2, NTNU Curated; PMID 24227785, 21235326, 35200587
- TGFB2 (transforming growth factor beta 2): ExTRI2; PMID 21235326
- TGFB3 (transforming growth factor beta 3): ExTRI2; PMID 21235326
- TIAL1 (TIA1 cytotoxic granule associated RNA binding protein like 1): ExTRI2; PMID 19906868
- TIMP1 (TIMP metallopeptidase inhibitor 1): ExTRI2; PMID 35022275
- TMSB4X (thymosin beta 4 X-linked): ExTRI2; PMID 23329853
- TNF (tumor necrosis factor): ExTRI2 (0 up, 2 down); PMID 22200792, 23924954
- TOB1 (transducer of ERBB2, 1): ExTRI2, NTNU Curated (0 up, 2 down); PMID 22378194
- TOR1AIP2 (torsin 1A interacting protein 2): ExTRI2, NTNU Curated (1 up, 2 down); PMID 22871540
- TP53 (tumor protein p53): ExTRI2 (2 up, 3 down); PMID 21706347, 26073077, 31885790, 31130693
- XIST (X inactive specific transcript): ExTRI2 (0 up, 3 down); PMID 21982142, 21085182

Targets with no sign in the literature, given a positive sign by the database's default rules (76):
- ALKBH1 (alkB homolog 1, histone H2A dioxygenase): ExTRI2; PMID 26765775
- AR (androgen receptor): ExTRI2; PMID 27867534
- BHMT (betaine--homocysteine S-methyltransferase): ExTRI2; PMID 37595034
- BHMT2 (betaine--homocysteine S-methyltransferase 2): ExTRI2; PMID 37595034
- CCND2 (cyclin D2): NTNU Curated; PMID 22378194
- CCND3 (cyclin D3): NTNU Curated; PMID 22378194
- CCNE1 (cyclin E1): NTNU Curated; PMID 22378194
- CDK2 (cyclin dependent kinase 2): ExTRI2; PMID 26676719, 30712329, 28968696
- CNNM1 (cyclin and CBS domain divalent metal cation transport mediator 1): ExTRI2; PMID 19544440
- CRIPTO (cripto, EGF-CFC family member): GEREDB, NTNU Curated; PMID 20549704, 16846370
- CRIPTO3 (cripto, EGF-CFC family member 3): ExTRI2; PMID 16846370, 18425773
- CXCL10 (C-X-C motif chemokine ligand 10): ExTRI2; PMID 35104240
- DACT1 (dishevelled binding antagonist of beta catenin 1): ExTRI2; PMID 19544440
- DLK1 (delta like non-canonical Notch ligand 1): ExTRI2; PMID 31130693
- DMGDH (dimethylglycine dehydrogenase): ExTRI2; PMID 37595034
- DNMT3B (DNA methyltransferase 3 beta): ExTRI2; PMID 23850245, 21761559
- DPPA3 (developmental pluripotency associated 3): ExTRI2; PMID 27681417
- DPPA4 (developmental pluripotency associated 4): ExTRI2, NTNU Curated; PMID 16846370, 21761559
- EPAS1 (endothelial PAS domain protein 1): ExTRI2; PMID 31266772
- EPCAM (epithelial cell adhesion molecule): NTNU Curated; PMID 20064925
- FGF2 (fibroblast growth factor 2): ExTRI2; PMID 31273189
- FOXA1 (forkhead box A1): ExTRI2; PMID 27867534
- GAS2L1 (growth arrest specific 2 like 1): ExTRI2; PMID 16846370
- GJA1 (gap junction protein alpha 1): ExTRI2, NTNU Curated; PMID 16846370
- GLI2 (GLI family zinc finger 2): ExTRI2; PMID 20581804
- HAPLN1 (hyaluronan and proteoglycan link protein 1): ExTRI2; PMID 19834952
- HES1 (hes family bHLH transcription factor 1): ExTRI2, NTNU Curated; PMID 17611704
- HES3 (hes family bHLH transcription factor 3): ExTRI2, NTNU Curated; PMID 17611704
- HESX1 (HESX homeobox 1): ExTRI2; PMID 35728281
- HLX (H2.0 like homeobox): ExTRI2; PMID 31825998
- HOTAIR (HOX transcript antisense RNA): ExTRI2; PMID 29740493
- HSP90AA1 (heat shock protein 90 alpha family class A member 1): ExTRI2; PMID 31992715
- IER3 (immediate early response 3): ExTRI2; PMID 19544440
- IRF5 (interferon regulatory factor 5): ExTRI2; PMID 33780016
- KDM4C (lysine demethylase 4C): ExTRI2; PMID 17611647
- KDM5B (lysine demethylase 5B): ExTRI2; PMID 21448134
- KLF5 (KLF transcription factor 5): ExTRI2; PMID 19544440, 30905739
- LGALS3 (galectin 3): ExTRI2; PMID 26447186
- LINC-ROR (long independently transcribed non-coding RNA, regulator of reprogramming): ExTRI2; PMID 27855392, 34669056
- MALAT1 (metastasis associated lung adenocarcinoma transcript 1): ExTRI2; PMID 29740493
- MCL1 (MCL1 apoptosis regulator, BCL2 family member): ExTRI2; PMID 35104240
- ME1 (malic enzyme 1): ExTRI2; PMID 27579714
- ME2 (malic enzyme 2): ExTRI2; PMID 27579714
- ME3 (malic enzyme 3): ExTRI2; PMID 27579714
- MIR17HG (miR-17-92a-1 cluster host gene): ExTRI2; PMID 24076654
- MIR367 (microRNA 367): ExTRI2; PMID 26363379
- NEDD9 (neural precursor cell expressed, developmentally down-regulated 9): ExTRI2; PMID 33632899
- NFATC1 (nuclear factor of activated T cells 1): ExTRI2; PMID 22585661
- NOCT (nocturnin): ExTRI2; PMID 19544440
- OCLN (occludin): ExTRI2; PMID 19544440
- PDGFRA (platelet derived growth factor receptor alpha): ExTRI2; PMID 23770853
- PIM1 (Pim-1 proto-oncogene, serine/threonine kinase): ExTRI2; PMID 19544440
- PMP22 (peripheral myelin protein 22): ExTRI2; PMID 16846370
- POLR3G (RNA polymerase III subunit G): ExTRI2; PMID 21898682
- PPP3CA (protein phosphatase 3 catalytic subunit alpha): ExTRI2; PMID 19544440
- PSAT1 (phosphoserine aminotransferase 1): ExTRI2; PMID 27476977
- RGS16 (regulator of G protein signaling 16): ExTRI2; PMID 19544440
- RIF1 (replication timing regulatory factor 1): ExTRI2; PMID 21761559
- RLIM (ring finger protein, LIM domain interacting): ExTRI2, NTNU Curated; PMID 21544581
- RUNX1 (RUNX family transcription factor 1): ExTRI2; PMID 26053522
- RUNX3 (RUNX family transcription factor 3): ExTRI2; PMID 26053522
- SGK1 (serum/glucocorticoid regulated kinase 1): ExTRI2; PMID 19544440
- SMAD3 (SMAD family member 3): ExTRI2; PMID 31287964
- SMAD7 (SMAD family member 7): ExTRI2; PMID 19544440
- STAT3 (signal transducer and activator of transcription 3): ExTRI2; PMID 25879771
- TAL1 (TAL bHLH transcription factor 1, erythroid differentiation factor): ExTRI2; PMID 30814124
- TCF3 (transcription factor 3): ExTRI2; PMID 18177668
- TET1 (tet methylcytosine dioxygenase 1): ExTRI2; PMID 25925565
- TFEB (transcription factor EB): ExTRI2; PMID 33795648
- TRIM71 (tripartite motif containing 71): ExTRI2; PMID 31806618
- VENTX (VENT homeobox): ExTRI2; PMID 31825998
- WNT7A (Wnt family member 7A): ExTRI2; PMID 31273189
- ZIC3 (Zic family zinc finger 3): ExTRI2, GEREDB; PMID 17267691
- ZNF143 (zinc finger protein 143): NTNU Curated; PMID 22378194
- ZNF510 (zinc finger protein 510): ExTRI2; PMID 23954693
- ZSCAN10 (zinc finger and SCAN domain containing 10): ExTRI2; PMID 26267829
